Organism: Escherichia coli K-12 MG1655
EC: 3.4.22.-
General function: protein deubiquitination
Specific function: Protease that can act as an efficient and specific deubiquitinating enzyme in vitro. Does not possess desumoylating and deneddylating activities. The physiological substrate is unknown.

Gene Ontology:
Function: cysteine-type peptidase activity; protein deubiquitination

Protein: Protease ElaD (elaD, b2269, UniProt Q47013)